Enzyme: Transferred to 3.4.11.5
EC 3.4.1.4
Class: Hydrolases > Acting on peptide bonds (peptidases) > alpha-Amino-acyl-peptide hydrolases (deleted sub-subclass)

[Comment]
* Transferred entry: proline iminopeptidase. Now EC 3.4.11.5, prolyl aminopeptidase

[History]
* EC 3.4.1.4 created 1965, deleted 1972
